Pathway: dimethylallyl diphosphate biosynthesis
Organism: Burkholderia multivorans (strain ATCC 17616 / 249)

Class: Isoprenoid biosynthesis

Sub-pathway: dimethylallyl diphosphate from isopentenyl diphosphate
Step 1 of 1: Isopentenyl-diphosphate Delta-isomerase, gene idi (Bmul_5942), UniProt A9AST0, EC 5.3.3.2
  isopentenyl diphosphate = dimethylallyl diphosphate [RHEA:23284]
  Cofactors: Mg(2+), Mn(2+)
  Location: Cytoplasm
  Evidence for the pathway: by sequence model
